Organism: Homo sapiens
Source: UniProt tissue, tissue

Members (79):
- AKAP12, ATP8A1, CCR4, CD63, CD69, CD84, CD9, CD93, CIB1, CISD2, DGKE, DIAPH1, DMTN, F2R, F2RL2, F2RL3, FBLIM1, FLNB, FUNDC2, GP5, GP6, GPX1, GPX4, GSN, HMGB1, HPGDS, HSD17B12, INPP4A, INPP5B, INPPL1, ITGA2B, ITGB3BP, LRP8, LTA4H, LTC4S, LYPLA1, MMRN1, MPIG6B, NOS1, NOS2, NOS3, P2RX1, P2RY12, PAG1, PDGFC, PDGFRA, PDIA6, PEAR1, PKDCC, PLA1A
- PLA2G2A, PLA2G4A, PLSCR1, PRKCQ, PRSS33, RASGRP2, RNF181, SCUBE1, SEPTIN4, SEPTIN5, SEPTIN8, SERPINA5, SERPINE1, SKAP2, SLC6A4, SLFN14, SRC, STXBP3, SULT1A1, TBXAS1, TGFB1I1, TPM4, TPT1, TREML1, TSPAN4, TSPAN9, TUBA8, VAMP8, VASP

Category: Platelets